Tslp: innate immunity interactions
Curated in InnateDB. Organism: Mus musculus.

- Tslp physically associates with Crlf2 (physical association). anti tag coimmunoprecipitation, epithelial cell, embryonic kidney cell line, PMID 10881176
- Tslp physically associates with Crlf2 (physical association). protein cross-linking with a bifunctional reagent, fibroblast, kidney, PMID 10974032
- Tslp physically associates with Crlf2 (physical association). protein cross-linking with a bifunctional reagent, pre-B cell, pre-B-lymphocyte cell line, PMID 10974032; protein cross-linking with a bifunctional reagent, epithelial cell, embryonic kidney cell line, PMID 10881176
- Tslp physically associates with Crlf2 (physical association). protein cross-linking with a bifunctional reagent, precursor B cell, PMID 10974032
- Tslp physically associates with IL7R (physical association). protein cross-linking with a bifunctional reagent, epithelial cell, embryonic kidney cell line, PMID 10881176
- Tslp physically associates with Il7r (physical association; Il7r DNA). protein cross-linking with a bifunctional reagent, pre-B cell, pre-B-lymphocyte cell line, PMID 10974032; protein cross-linking with a bifunctional reagent, epithelial cell, embryonic kidney cell line, PMID 10881176
- Tslp physically associates with Il7r (physical association; Il7r DNA). protein cross-linking with a bifunctional reagent, precursor B cell, PMID 10974032
- Tslp physically associates with Il7r (physical association; Il7r DNA). saturation binding, pro-B cell, peripheral blood, PMID 10974032
- Tslp, Crlf2 and IL7R form heteromeric receptor complex (complex assembly). saturation binding, fibroblast, kidney, PMID 10974032
- Tslp, Crlf2 and Il7r form heteromeric receptor complex. (complex assembly). saturation binding, fibroblast, kidney, PMID 10974032